(6S)-5,6,7,8-tetrahydrofolate(out) + ATP + H2O = (6S)-5,6,7,8-tetrahydrofolate(in) + ADP + phosphate + H(+)
Rhea reaction RHEA:68592

Left side:
- (6S)-5,6,7,8-tetrahydrofolate [(6S)-5,6,7,8-tetrahydrofolate(2−)] (outside): CHEBI:57453; formula C19H21N7O6, charge -2; SMILES Nc1nc2c(c(=O)[nH]1)N[C@@H](CNc1ccc(C(=O)N[C@@H](CCC(=O)[O-])C(=O)[O-])cc1)CN2
- ATP [ATP(4−)]: CHEBI:30616; formula C10H12N5O13P3, charge -4; SMILES Nc1ncnc2c1ncn2[C@@H]1O[C@H](COP(=O)([O-])OP(=O)([O-])OP(=O)([O-])[O-])[C@@H](O)[C@H]1O
- H2O [water]: CHEBI:15377; formula H2O, charge 0; SMILES O
Right side:
- (6S)-5,6,7,8-tetrahydrofolate [(6S)-5,6,7,8-tetrahydrofolate(2−)] (inside): CHEBI:57453; formula C19H21N7O6, charge -2; SMILES Nc1nc2c(c(=O)[nH]1)N[C@@H](CNc1ccc(C(=O)N[C@@H](CCC(=O)[O-])C(=O)[O-])cc1)CN2
- ADP [ADP(3−)]: CHEBI:456216; formula C10H12N5O10P2, charge -3; SMILES Nc1ncnc2c1ncn2[C@@H]1O[C@H](COP(=O)([O-])OP(=O)([O-])[O-])[C@@H](O)[C@H]1O
- phosphate [hydrogenphosphate]: CHEBI:43474; formula HO4P, charge -2; SMILES O=P([O-])([O-])O
- H(+) [hydron]: CHEBI:15378; formula H, charge 1; SMILES [H+]
Reaction SMILES (left to right): NC1=NC2=C(N[C@@H](CNC3=CC=C(C(=O)N[C@@H](CCC(=O)[O-])C(=O)[O-])C=C3)CN2)C(=O)N1.NC1=NC=NC2=C1N=CN2[C@@H]1O[C@H](COP(=O)([O-])OP(=O)([O-])OP(=O)([O-])[O-])[C@@H](O)[C@H]1O.[H]O[H]>>NC1=NC2=C(N[C@@H](CNC3=CC=C(C(=O)N[C@@H](CCC(=O)[O-])C(=O)[O-])C=C3)CN2)C(=O)N1.NC1=NC=NC2=C1N=CN2[C@@H]1O[C@H](COP(=O)([O-])OP(=O)([O-])[O-])[C@@H](O)[C@H]1O.O=P([O-])([O-])O.[H+]
Status: approved, transport across a membrane, chemically balanced.

Enzymes curated in Swiss-Prot (3 proteins, 2 organisms):
- Drosophila melanogaster (Fruit fly): w, Protein white (P10090; curator inference; PMID:33820991); bw, Protein brown (P12428; curator inference; PMID:33820991)
- Drosophila virilis (Fruit fly): bw, Protein brown (Q24739; by similarity)

Literature: PMID:33820991
